Left side:
- 2-(dihydroxymethyl)-5-formylfuran: CHEBI:83386; formula C6H6O4, charge 0; SMILES O=Cc1ccc(C(O)O)o1
- O2 [dioxygen]: CHEBI:15379; formula O2, charge 0; SMILES O=O
Right side:
- 2-carboxy-5-formylfuran [5-formyl-2-furoate]: CHEBI:83387; formula C6H3O4, charge -1; SMILES O=Cc1ccc(C(=O)[O-])o1
- H2O2 [hydrogen peroxide]: CHEBI:16240; formula H2O2, charge 0; SMILES OO
- H(+) [hydron]: CHEBI:15378; formula H, charge 1; SMILES [H+]
Reaction SMILES (left to right): [H]C(=O)C1=CC=C(C(O)O)O1.O=O>>[H]C(=O)C1=CC=C(C(=O)[O-])O1.[H]OO[H].[H+]
Status: approved, chemically balanced.

Literature: PMID:24802551, PMID:24271187

These participants make up RHEA:43512: 2-(dihydroxymethyl)-5-formylfuran + O2 = 2-carboxy-5-formylfuran + H2O2 + H(+)
Cross-references: MetaCyc RXN-13091; KEGG R10855
Comment: RHEA:43512 part of RHEA:32683.
